Equation: nocamycin E + S-adenosyl-L-methionine = nocamycin I + S-adenosyl-L-homocysteine
Participants:
- nocamycin E [nocamycin E(2−)]: CHEBI:141048; formula C25H29NO9, charge -2; SMILES CC(/C=C/C([O-])=C1/C(=O)CNC1=O)=C\[C@@H](C)[C@H]1O[C@@]23O[C@H](C(=O)C[C@]2(C)O[C@H](C)[C@@H]3C(=O)[O-])[C@@H]1C
- S-adenosyl-L-methionine [S-adenosyl-L-methionine zwitterion]: CHEBI:59789; formula C15H23N6O5S, charge 1; SMILES C[S+](CC[C@H]([NH3+])C(=O)[O-])C[C@H]1O[C@@H](n2cnc3c(N)ncnc32)[C@H](O)[C@@H]1O
- nocamycin I [nocamycin I(1−)]: CHEBI:141049; formula C26H32NO9, charge -1; SMILES COC(=O)[C@H]1[C@@H](C)O[C@@]2(C)CC(=O)[C@H]3O[C@@]12O[C@H]([C@H](C)/C=C(C)/C=C/C([O-])=C1/C(=O)CNC1=O)[C@H]3C
- S-adenosyl-L-homocysteine [S-adenosyl-L-homocysteine zwitterion]: CHEBI:57856; formula C14H20N6O5S, charge 0; SMILES Nc1ncnc2c1ncn2[C@@H]1O[C@H](CSCC[C@H]([NH3+])C(=O)[O-])[C@@H](O)[C@H]1O
Reaction SMILES (left to right): [H][C@]1([C@H](C)/C=C(C)/C=C/C([O-])=C2/C(=O)CNC2=O)O[C@@]23O[C@]([H])(C(=O)C[C@]2(C)O[C@H](C)[C@@H]3C(=O)[O-])[C@@H]1C.C[S+](CC[C@H]([NH3+])C(=O)[O-])C[C@H]1O[C@@H](N2C=NC3=C2N=CN=C3N)[C@H](O)[C@@H]1O>>[H][C@]1([C@H](C)/C=C(C)/C=C/C([O-])=C2/C(=O)CNC2=O)O[C@@]23O[C@]([H])(C(=O)C[C@]2(C)O[C@H](C)[C@@H]3C(=O)OC)[C@@H]1C.NC1=NC=NC2=C1N=CN2[C@@H]1O[C@H](CSCC[C@H]([NH3+])C(=O)[O-])[C@@H](O)[C@H]1O
Status: approved, chemically balanced.

Enzymes curated in Swiss-Prot (1 proteins, 1 organisms):
- Saccharothrix syringae (Nocardiopsis syringae): ncmP (A0A1X9WEP1; physiological direction left-to-right; experimental; PMID:28818448)

Literature: PMID:28599654, PMID:28818448

Enzyme classification: EC 2.1.1.351, nocamycin O-methyltransferase
Cross-references: MetaCyc RXN-19059
Rhea entry RHEA:56844.
